Pathway figure: Cell cycle signaling pathway (A) and cellular senescence (B)
Paper: Network pharmacology and molecular docking reveal the mechanisms of curcumin activity against esophageal squamous cell carcinoma. Jian Wang, et al. Front Pharmacol. 2024;15(NA). PMC11021710, F3
Candidate Homo sapiens genes, from OCR of the figure and alias matching: ATRX, DDX11, ESCO1, SMC3, SMC1A, NIPBL, PLK1, RAD21, MAU2, STAG1, WAPL, CDK1, SGO1, PPP2CA, AURKB, TGFB1, RBL1, CDKN2A, ESPL1, E2F4, SMAD2, GSK3B, TFDP1, SMAD4, PRKDC, ATM, NDC80, TTK, MDM2, SKP1, PTTG1, SKP2, MYC, TRIP13, RB1, TP53, ZBTB17, KNL1, MAD2L1, CHEK1, BUB1B, CDC27, GADD45A, SFN, BUB1, BUB3, CDC20, YWHAB, PCNA, CDC25A, CCND1, CDK6, CCNE1, CDK2, CCNA2, CCNH, CDK7, CCNB1, TICRR, ABL1, MTBP, WEE1, CDC45, CDC6, CDT1, E2F1, MCM2, ORC1, CDC7, DBF4, FZR1, FOXO1, RHEB, FOXO3, BTRC, MTOR, HRAS, ATR, MYBL2, GATA4, PPID

Caption: Cell cycle signaling pathway (A) and cellular senescence (B). Red marks represent potential targets for curcumin (CUR) intervention
